ershiwuwei shanhu
Rattus norvegicus, Comparative Toxicogenomics Database, MeSH C588402

Ershiwuwei shanhu results in increased expression of protein:
- Gpt (PMID 34517062)

Effects on cell and tissue processes:
- ershiwuwei shanhu affects acetate metabolic process, in Liver (PMID 34517062)
- ershiwuwei shanhu affects acetate metabolic process, in Kidney (PMID 34517062)
- [ershiwuwei shanhu affects acetate metabolic process] which results in decreased abundance of Acetates, in Liver (PMID 34517062)
- [ershiwuwei shanhu affects acetate metabolic process] which results in decreased abundance of Acetates, in Kidney (PMID 34517062)
- ershiwuwei shanhu affects amide metabolic process, in Kidney (PMID 34517062)
- [ershiwuwei shanhu affects amide metabolic process] which results in decreased abundance of Acetaminophen, in Kidney (PMID 34517062)
- [ershiwuwei shanhu affects amide metabolic process] which results in increased abundance of Allantoin, in Kidney (PMID 34517062)
- ershiwuwei shanhu affects amino-acid betaine metabolic process, in Liver (PMID 34517062)
- [ershiwuwei shanhu affects amino-acid betaine metabolic process] which results in decreased abundance of Betaine, in Liver (PMID 34517062)
- ershiwuwei shanhu affects amino acid metabolic process, in Serum (PMID 34517062)
- ershiwuwei shanhu affects amino acid metabolic process, in Liver (PMID 34517062)
- ershiwuwei shanhu affects amino acid metabolic process, in Kidney (PMID 34517062)
- [ershiwuwei shanhu affects amino acid metabolic process] which affects the abundance of Creatine, in Kidney (PMID 34517062)
- [ershiwuwei shanhu affects amino acid metabolic process] which results in decreased abundance of Alanine, in Liver (PMID 34517062)
- [ershiwuwei shanhu affects amino acid metabolic process] which results in decreased abundance of Alanine, in Kidney (PMID 34517062)
- [ershiwuwei shanhu affects amino acid metabolic process] which results in decreased abundance of Arginine, in Liver (PMID 34517062)
- [ershiwuwei shanhu affects amino acid metabolic process] which results in decreased abundance of Creatine, in Serum (PMID 34517062)
- [ershiwuwei shanhu affects amino acid metabolic process] which results in decreased abundance of Creatine, in Liver (PMID 34517062)
- [ershiwuwei shanhu affects amino acid metabolic process] which results in decreased abundance of dimethylglycine, in Serum (PMID 34517062)
- [ershiwuwei shanhu affects amino acid metabolic process] which results in decreased abundance of Glutamic Acid, in Liver (PMID 34517062)
- [ershiwuwei shanhu affects amino acid metabolic process] which results in decreased abundance of Glutamine, in Liver (PMID 34517062)
- [ershiwuwei shanhu affects amino acid metabolic process] which results in decreased abundance of Glycine, in Liver (PMID 34517062)
- [ershiwuwei shanhu affects amino acid metabolic process] which results in decreased abundance of Glycine, in Kidney (PMID 34517062)
- [ershiwuwei shanhu affects amino acid metabolic process] which results in decreased abundance of Homoserine, in Serum (PMID 34517062)
- [ershiwuwei shanhu affects amino acid metabolic process] which results in decreased abundance of Homoserine, in Liver (PMID 34517062)
- [ershiwuwei shanhu affects amino acid metabolic process] which results in decreased abundance of Isoleucine, in Liver (PMID 34517062)
- [ershiwuwei shanhu affects amino acid metabolic process] which results in decreased abundance of Isoleucine, in Kidney (PMID 34517062)
- [ershiwuwei shanhu affects amino acid metabolic process] which results in decreased abundance of Leucine, in Liver (PMID 34517062)
- [ershiwuwei shanhu affects amino acid metabolic process] which results in decreased abundance of Leucine, in Kidney (PMID 34517062)
- [ershiwuwei shanhu affects amino acid metabolic process] which results in decreased abundance of Phenylalanine, in Liver (PMID 34517062)
- [ershiwuwei shanhu affects amino acid metabolic process] which results in decreased abundance of Phenylalanine, in Kidney (PMID 34517062)
- [ershiwuwei shanhu affects amino acid metabolic process] which results in decreased abundance of Threonine, in Serum (PMID 34517062)
- [ershiwuwei shanhu affects amino acid metabolic process] which results in decreased abundance of Valine, in Liver (PMID 34517062)
- [ershiwuwei shanhu affects amino acid metabolic process] which results in decreased abundance of Valine, in Kidney (PMID 34517062)
- [ershiwuwei shanhu affects amino acid metabolic process] which results in increased abundance of Glutamic Acid, in Kidney (PMID 34517062)
- [ershiwuwei shanhu affects amino acid metabolic process] which results in increased abundance of Glycine, in Serum (PMID 34517062)
- [ershiwuwei shanhu affects amino acid metabolic process] which results in increased abundance of Leucine, in Serum (PMID 34517062)
- [ershiwuwei shanhu affects amino acid metabolic process] which results in increased abundance of Phenylalanine, in Serum (PMID 34517062)
- ershiwuwei shanhu affects butyrate metabolic process, in Serum (PMID 34517062)
- ershiwuwei shanhu affects butyrate metabolic process, in Kidney (PMID 34517062)
- [ershiwuwei shanhu affects butyrate metabolic process] which results in increased abundance of 3-Hydroxybutyric Acid, in Serum (PMID 34517062)
- ershiwuwei shanhu affects citrate metabolic process, in Liver (PMID 34517062)
- [ershiwuwei shanhu affects citrate metabolic process] which results in increased abundance of isocitric acid, in Liver (PMID 34517062)
- ershiwuwei shanhu affects cytidine metabolic process, in Liver (PMID 34517062)
- [ershiwuwei shanhu affects cytidine metabolic process] which results in decreased abundance of Cytidine, in Liver (PMID 34517062)
- ershiwuwei shanhu results in increased detection of oxidative stress (PMID 34517062)
- [ershiwuwei shanhu results in increased detection of oxidative stress] which results in increased abundance of Malondialdehyde (PMID 34517062)
- ershiwuwei shanhu affects ethanolamine metabolic process, in Liver (PMID 34517062)
- ershiwuwei shanhu affects ethanolamine metabolic process, in Kidney (PMID 34517062)
- [ershiwuwei shanhu affects ethanolamine metabolic process] which results in decreased abundance of Choline, in Liver (PMID 34517062)
- [ershiwuwei shanhu affects ethanolamine metabolic process] which results in decreased abundance of Ethanolamine, in Liver (PMID 34517062)
- [ershiwuwei shanhu affects ethanolamine metabolic process] which results in increased abundance of Ethanolamine, in Kidney (PMID 34517062)
- ershiwuwei shanhu affects formate metabolic process, in Serum (PMID 34517062)
- [ershiwuwei shanhu affects formate metabolic process] which affects the abundance of formic acid, in Serum (PMID 34517062)
- ershiwuwei shanhu affects fumarate metabolic process, in Liver (PMID 34517062)
- ershiwuwei shanhu affects fumarate metabolic process, in Kidney (PMID 34517062)
- [ershiwuwei shanhu affects fumarate metabolic process] which results in increased abundance of fumaric acid, in Liver (PMID 34517062)
- [ershiwuwei shanhu affects fumarate metabolic process] which results in increased abundance of fumaric acid, in Kidney (PMID 34517062)
- ershiwuwei shanhu affects glucose metabolic process, in Liver (PMID 34517062)
- ershiwuwei shanhu affects glucose metabolic process, in Kidney (PMID 34517062)
- [ershiwuwei shanhu affects glucose metabolic process] which results in increased abundance of Glucose, in Liver (PMID 34517062)
- [ershiwuwei shanhu affects glucose metabolic process] which results in increased abundance of Glucose, in Kidney (PMID 34517062)
- ershiwuwei shanhu affects glutathione metabolic process, in Serum (PMID 34517062)
- ershiwuwei shanhu affects glutathione metabolic process, in Liver (PMID 34517062)
- [ershiwuwei shanhu affects glutathione metabolic process] which results in increased abundance of Glutathione, in Serum (PMID 34517062)
- [ershiwuwei shanhu affects glutathione metabolic process] which results in increased abundance of Glutathione, in Liver (PMID 34517062)
- ershiwuwei shanhu affects glycerol metabolic process, in Liver (PMID 34517062)
- [ershiwuwei shanhu affects glycerol metabolic process] which results in increased abundance of Glycerol, in Liver (PMID 34517062)
- ershiwuwei shanhu affects hydrocarbon metabolic process, in Kidney (PMID 34517062)
- [ershiwuwei shanhu affects hydrocarbon metabolic process] which results in increased abundance of Taurine, in Kidney (PMID 34517062)
- ershiwuwei shanhu affects hypoxanthine metabolic process, in Liver (PMID 34517062)
- [ershiwuwei shanhu affects hypoxanthine metabolic process] which results in increased abundance of Hypoxanthine, in Liver (PMID 34517062)
- ershiwuwei shanhu affects inosine metabolic process, in Liver (PMID 34517062)
- ershiwuwei shanhu affects inosine metabolic process, in Kidney (PMID 34517062)
- [ershiwuwei shanhu affects inosine metabolic process] which results in decreased abundance of Inosine, in Liver (PMID 34517062)
- [ershiwuwei shanhu affects inosine metabolic process] which results in increased abundance of Inosine, in Kidney (PMID 34517062)
- ershiwuwei shanhu affects inositol metabolic process, in Kidney (PMID 34517062)
- [ershiwuwei shanhu affects inositol metabolic process] which results in increased abundance of Inositol, in Kidney (PMID 34517062)
- ershiwuwei shanhu affects lactate metabolic process, in Serum (PMID 34517062)
- ershiwuwei shanhu affects lactate metabolic process, in Liver (PMID 34517062)
- [ershiwuwei shanhu affects lactate metabolic process] which results in decreased abundance of Lactic Acid, in Liver (PMID 34517062)
- [ershiwuwei shanhu affects lactate metabolic process] which results in increased abundance of Lactic Acid, in Serum (PMID 34517062)
- ershiwuwei shanhu affects L-ascorbic acid metabolic process, in Liver (PMID 34517062)
- [ershiwuwei shanhu affects L-ascorbic acid metabolic process] which results in decreased abundance of Ascorbic Acid, in Liver (PMID 34517062)
- ershiwuwei shanhu results in increased leukocyte migration involved in inflammatory response, in Liver (PMID 34517062)
- ershiwuwei shanhu affects methanol metabolic process, in Serum (PMID 34517062)
- [ershiwuwei shanhu affects methanol metabolic process] which results in increased abundance of Methanol, in Serum (PMID 34517062)
- ershiwuwei shanhu affects NAD metabolic process, in Kidney (PMID 34517062)
- [ershiwuwei shanhu affects NAD metabolic process] which results in increased abundance of NAD, in Kidney (PMID 34517062)
- ershiwuwei shanhu affects pyridine metabolic process, in Liver (PMID 34517062)
- [ershiwuwei shanhu affects pyridine metabolic process] which results in decreased abundance of nicotinuric acid, in Liver (PMID 34517062)
- ershiwuwei shanhu affects succinate metabolic process, in Liver (PMID 34517062)
- [ershiwuwei shanhu affects succinate metabolic process] which results in decreased abundance of Succinic Acid, in Liver (PMID 34517062)
- ershiwuwei shanhu affects uridine metabolic process, in Kidney (PMID 34517062)
- [ershiwuwei shanhu affects uridine metabolic process] which results in increased abundance of Uridine, in Kidney (PMID 34517062)
- ershiwuwei shanhu affects xanthine metabolic process, in Liver (PMID 34517062)
- ershiwuwei shanhu affects xanthine metabolic process, in Kidney (PMID 34517062)
- [ershiwuwei shanhu affects xanthine metabolic process] which results in decreased abundance of Xanthine, in Kidney (PMID 34517062)
- [ershiwuwei shanhu affects xanthine metabolic process] which results in increased abundance of Xanthine, in Liver (PMID 34517062)
